# acetyl-CoA:2-oxoglutarate C-acetyltransferase (thioester-hydrolysing, carboxymethyl forming)
KEGG reaction R00271

## Equation
Acetyl-CoA + H2O + 2-Oxoglutarate <=> (R)-2-Hydroxybutane-1,2,4-tricarboxylate + CoA

## Compounds
H2O (C00001, H2O)
CoA (C00010, C21H36N7O16P3S)
Acetyl-CoA (C00024, C23H38N7O17P3S)
2-Oxoglutarate (C00026, C5H6O5)
(R)-2-Hydroxybutane-1,2,4-tricarboxylate (C01251, C7H10O7)

## Substrate-product pairs
CoA / Acetyl-CoA (RC00004)
2-Oxoglutarate / (R)-2-Hydroxybutane-1,2,4-tricarboxylate (RC00067)
Acetyl-CoA / (R)-2-Hydroxybutane-1,2,4-tricarboxylate (RC02754)

## Pathways
Lysine biosynthesis (map00300)
Pyruvate metabolism (map00620)
Metabolic pathways (map01100)
Biosynthesis of secondary metabolites (map01110)
Microbial metabolism in diverse environments (map01120)
2-Oxocarboxylic acid metabolism (map01210)
Biosynthesis of amino acids (map01230)
Biosynthesis of cofactors (map01240)

## Modules
Lysine biosynthesis, AAA pathway, 2-oxoglutarate => 2-aminoadipate => lysine (M00030)
Lysine biosynthesis, 2-oxoglutarate => 2-oxoadipate (M00433)
2-Oxocarboxylic acid chain extension, 2-oxoglutarate => 2-oxoadipate => 2-oxopimelate => 2-oxosuberate (M00608)

## Enzymes
4.1.3.22 citramalate lyase (EC 2.3.3.14)

## Orthologs
homocitrate synthase (LYS21, LYS20, K01655): budding yeast LYS21, LYS20
homocitrate synthase NifV (nifV, K02594)
methanogen homocitrate synthase (aksA, K10977)

## Cross-references
RHEA: 12932
